Metalloprotease
Organism: Homo sapiens
Source: UniProt keyword, keyword

Members (156):
1. ACE, ACE2, ADAM10, ADAM12, ADAM15, ADAM17, ADAM19, ADAM20, ADAM21, ADAM28, ADAM30, ADAM33, ADAM8, ADAM9, ADAMDEC1, ADAMTS1, ADAMTS10, ADAMTS12, ADAMTS13, ADAMTS14, ADAMTS15, ADAMTS16, ADAMTS17, ADAMTS18, ADAMTS19, ADAMTS2, ADAMTS20, ADAMTS3, ADAMTS4, ADAMTS5, ADAMTS6, ADAMTS7, ADAMTS8, ADAMTS9, AFG3L2, AGBL1, AGBL2, AGBL3, AGBL4, AGBL5, AGTPBP1, AMZ1, AMZ2, ANPEP, AOPEP, ASTL, ATP23, BMP1, BRCC3, CIROP
2. CLCA1, CLCA2, CLCA4, CNDP1, CNDP2, COPS5, CPA1, CPA2, CPA3, CPA4, CPA5, CPA6, CPB1, CPB2, CPD, CPE, CPM, CPN1, CPO, CPQ, CPXM1, CPZ, DNPEP, DPEP1, DPEP2, DPP3, ECE1, ECE2, ECEL1, EEF1AKMT4-ECE2, ENPEP, ERAP1, ERAP2, ERMP1, FOLH1, FOLH1B, IDE, KEL, LMLN, LNPEP, LTA4H, LVRN, MATCAP1, MATCAP2, MBTPS2, MEP1A, MEP1B, MIPEP, MME, MMEL1
3. MMP1, MMP10, MMP11, MMP12, MMP13, MMP14, MMP15, MMP16, MMP17, MMP19, MMP2, MMP20, MMP21, MMP23B, MMP24, MMP25, MMP26, MMP27, MMP28, MMP3, MMP7, MMP8, MMP9, MPND, MYSM1, NAALAD2, NAALADL1, NLN, NPEPPS, NPEPPSL1, NRDC, OMA1, PAPPA, PAPPA2, PEPD, PHEX, PITRM1, PMPCB, PSMD14, RNPEP, RNPEPL1, SPG7, SPRTN, STAMBP, STAMBPL1, THOP1, TLL1, TLL2, TRABD2A, TRABD2B
4. TRHDE, XPNPEP1, XPNPEP2, XPNPEP3, YME1L1, ZMPSTE24